Organism: Streptococcus suis (strain 98HAH33)

Sub-pathway: 7,8-dihydroneopterin triphosphate from GTP
Step 1 of 1: GTP cyclohydrolase 1, gene folE (SSU98_1160), UniProt A4W1S9, EC 3.5.4.16
  GTP + H2O = 7,8-dihydroneopterin 3'-triphosphate + formate + H(+) [RHEA:17473]
  Evidence for the pathway: by sequence model

Pathway: 7,8-dihydroneopterin triphosphate biosynthesis (cofactor biosynthesis) in Streptococcus suis (strain 98HAH33).
